MNXR186813: reaction in the MetaNetX namespace

Reaction: 2'-N,N-dihydroxynocardicin C + 2 Oxidized-ferredoxins + H2O = 2'-N-hydroxynocardicin C + 2 H(+) + 2 Reduced-ferredoxins + O2
Mass and charge balanced.
Compounds:
- 2'-N,N-dihydroxynocardicin C (MNXM164074; chebi:231962), C23H25N4O10, charge -1, SMILES [NH3+][C@H](CCOC1=CC=C([C@H](C(=O)N[C@H]2CN([C@@H](C(=O)[O-])C3=CC=C(O)C=C3)C2=O)N(O)O)C=C1)C(=O)[O-]
- Oxidized-ferredoxins (MNXM588581; seedM:cpd27757), Fe2S2*8, charge 6, SMILES [*][*][Fe+3]1([*][*])S[Fe+3]([*][*])([*][*])S1
- H2O (WATER; mnx:WATER), H2O, charge 0, SMILES [H]O[H]
- 2'-N-hydroxynocardicin C (MNXM164075; chebi:231961), C23H25N4O9, charge -1, SMILES [NH3+][C@H](CCOC1=CC=C([C@@H](NO)C(=O)N[C@H]2CN([C@@H](C(=O)[O-])C3=CC=C(O)C=C3)C2=O)C=C1)C(=O)[O-]
- H(+) (MNXM1; mnx:PROTON), H, charge 1, SMILES [H+]
- Reduced-ferredoxins (MNXM681091; seedM:cpd28082), Fe2S2*8, charge 5, SMILES [*][*][Fe+2]1([*][*])S[Fe+3]([*][*])([*][*])S1
- O2 (MNXM735438; chebi:15379), O2, charge 0, SMILES O=O

The same reaction in each source database:
- ModelSEED rxn46331: O2 + 2 H+ + 2 Reduced-ferredoxins + 2'-N-hydroxy-nocardicin c = H2O + 2 Oxidized-ferredoxins + 2'-N,N-dihydroxy-nocardicin c
